Regulon: LiuR regulon
Species: Shewanella halifaxensis HAW-EB4
Database: RegPrecise 3
Biological process: Branched-chain amino acid degradation
Regulator family: MerR
Regulator locus tag: Shal_2901
Regulog: LiuR - Shewanellaceae
Regulator type: Transcription factor
Regulation mode: repressor
Size: 28 genes in 8 operons
Method: comparative genomics reconstruction; positions are relative to the first gene's start codon

Regulated operons:
Operon gltB-gltD
  Site: GTTTACGTTAAGGTAAAC at -185 (score 6.2)
  gltB (Shal_1061): glutamate synthase, large subunit
  gltD (Shal_1060): glutamate synthase, small subunit
Operon bkdA1-bkdA2-bkdB
  Site: GTTTACGTTAACGTAATG at -92 (score 6.2)
  bkdA1 (Shal_2234): 3-methyl-2-oxobutanoate dehydrogenase complex, E1 component, alpha subunit
  bkdA2 (Shal_2233): 3-methyl-2-oxobutanoate dehydrogenase complex, E1 component, beta subuni
  bkdB (Shal_2232): 3-methyl-2-oxobutanoate dehydrogenase complex, E2 component
Operon ldh
  Site: CTTTACGTTAACGTAAAG at -174 (score 6.5)
  ldh (Shal_1711): leucine dehydrogenase
Operon aceB
  Site: GTTAACGTAAACGTTAGG at -609 (score 4.9)
  aceB (Shal_1352): malate synthase A
Operon thrA-thrB-thrC
  Site: GTTTACGTAAGCGTAACT at -368 (score 5.2)
  thrA (Shal_1114): aspartate kinase
  thrB (Shal_1115): homoserine kinase
  thrC (Shal_1116): threonine synthase
Operon liuR-liuA-liuB-liuC-liuD-liuD-liuE-liuF-liuG
  Site: CTTTACCTTTACGTAAAC at -62 (score 6)
  liuR (Shal_2901): branched chain amino acid metabolism regulator, MerR family
  liuA (Shal_2902): isovaleryl-CoA dehydrogenase
  liuB (Shal_2903): 3-methylcrotonyl CoA carboxylase, beta subunit
  liuC (Shal_2904): methylglutaconyl-CoA hydratase
  liuD (Shal_2905): methylcrotonyl-CoA carboxylase, biotin-containing subunit
  liuD (Shal_2906): methylcrotonyl-CoA carboxylase, biotin-containing subunit
  liuE (Shal_2907): hydroxymethylglutaryl-CoA lyase
  liuF (Shal_2908): acetyl-CoA:acetoacetate-CoA transferase, beta subunit
  liuG (Shal_2909): acetyl-CoA:acetoacetate-CoA transferase, alpha subunit
Operon ivdA-ivdB-ivdC-ivdD-ivdE-ivdF-ivdG
  Site: CTTTACGTTCGCGTAAAC at -168 (score 5.9)
  ivdA (Shal_2878): 3-ketoacyl-CoA thiolase
  ivdB (Shal_2877): methylmalonate-semialdehyde dehydrogenase
  ivdC (Shal_2876): branched-chain acyl-CoA dehydrogenase
  ivdD (Shal_2875): enoyl-CoA hydratase
  ivdE (Shal_2874): 3-hydroxyisobutyryl-CoA hydrolase
  ivdF (Shal_2873): 3-hydroxyisobutyrate dehydrogenase
  ivdG (Shal_2872): 3-hydroxyacyl-CoA dehydrogenase
Operon etfB-etfA
  Site: GTTGACGTTAACGTTAAC at -120 (score 5.7)
  etfB (Shal_2945): electron transfer flavoprotein, beta subunit
  etfA (Shal_2944): electron transfer flavoprotein, alpha subunit
